Cell-Based Systems Biology Analysis of Human AS03-Adjuvanted H5N1 Avian Influenza Vaccine Responses: A Phase I Randomized Controlled Trial
Cell-Based Systems Biology Analysis of Human AS03-Adjuvanted H5N1 Avian Influenza Vaccine Responses: A Phase I Randomized Controlled Trial. Leigh M. Howard, et al. PLoS One. 2017;12(1):e0167488. PMC5242433, F6

The pathway map is based on the KEGG Cell cycle pathway. Pathway node color gradient encodes log2 fold change difference (LFCD) between vaccine groups (for multi-gene nodes the median LFCD is used). In red: up-regulated for the SV-AS03 group compared to the SV-PBS group, in green: down-regulated for the SV-AS03 group, in black: fold change close to 1, in dark grey: genes filtered out due to low overall expression, light grey: gene missing database mapping, white: non-human gene. DE genes are highlighted using red and green label colors.

Text mining of the figure suggests these Homo sapiens genes: SMAD4, MDM2, SKP2, BUB3, PCNA, CDK7, CDK2, MYT1, CDC45, DBF4, ORC6
